Diquat
Oncorhynchus mykiss, Comparative Toxicogenomics Database, MeSH D004178

Diquat affects the expression of mRNA:
- CTSB (PMID 16488489)

Diquat results in increased expression of mRNA:
- MTHFD1 (PMID 16488489)

Effects on cell and tissue processes:
- Diquat results in increased negative regulation of multicellular organism growth, in Body Regions (PMID 32092595)
- Diquat affects regulation of gene expression, in Liver (PMID 32092595)
